Organism: Haemophilus influenzae (strain ATCC 51907 / DSM 11121 / KW20 / Rd)

Sub-pathway: pyridoxal 5'-phosphate from pyridoxal
Step 1 of 1: Pyridoxal kinase PdxY, gene pdxY (HI_0405), UniProt P44690, EC 2.7.1.35
  pyridoxal + ATP = pyridoxal 5'-phosphate + ADP + H(+) [RHEA:10224]
  Cofactors: Mg(2+)
  Evidence for the pathway: by sequence model

Sub-pathway: pyridoxal 5'-phosphate from pyridoxamine 5'-phosphate
Step 1 of 1: Pyridoxine/pyridoxamine 5'-phosphate oxidase, gene pdxH (HI_0863), UniProt P44909, EC 1.4.3.5
  pyridoxamine 5'-phosphate + O2 + H2O = pyridoxal 5'-phosphate + H2O2 + NH4(+) [RHEA:15817]
  pyridoxine 5'-phosphate + O2 = pyridoxal 5'-phosphate + H2O2 [RHEA:15149]
  Cofactors: FMN
  Evidence for the pathway: by sequence model

Sub-pathway: pyridoxal 5'-phosphate from pyridoxine 5'-phosphate
Step 1 of 1: Pyridoxine/pyridoxamine 5'-phosphate oxidase, gene pdxH (HI_0863), UniProt P44909, EC 1.4.3.5
  pyridoxamine 5'-phosphate + O2 + H2O = pyridoxal 5'-phosphate + H2O2 + NH4(+) [RHEA:15817]
  pyridoxine 5'-phosphate + O2 = pyridoxal 5'-phosphate + H2O2 [RHEA:15149]
  Cofactors: FMN
  Evidence for the pathway: by sequence model

Pathway: pyridoxal 5'-phosphate salvage (cofactor metabolism) in Haemophilus influenzae (strain ATCC 51907 / DSM 11121 / KW20 / Rd).
